Pathway: pentose phosphate pathway
Organism: Actinobacillus pleuropneumoniae serotype 3 (strain JL03)

Class: Carbohydrate degradation

Sub-pathway: D-ribose 5-phosphate from D-ribulose 5-phosphate (non-oxidative stage)
Step 1 of 1: Ribose-5-phosphate isomerase A, gene rpiA (APJL_1475), UniProt B0BR42, EC 5.3.1.6
  aldehydo-D-ribose 5-phosphate = D-ribulose 5-phosphate [RHEA:14657]
  Evidence for the pathway: by sequence model

Sub-pathway: D-glyceraldehyde 3-phosphate and beta-D-fructose 6-phosphate from D-ribose 5-phosphate and D-xylulose 5-phosphate (non-oxidative stage)
Step 2 of 3: Transaldolase, gene tal (APJL_0062), UniProt B0BRM0, EC 2.2.1.2
  D-sedoheptulose 7-phosphate + D-glyceraldehyde 3-phosphate = D-erythrose 4-phosphate + beta-D-fructose 6-phosphate [RHEA:17053]
  Location: Cytoplasm
  Evidence for the pathway: by sequence model
